Pxn (MGI:MGI:108295)
GO-CAM causal activity model. Organism: Mus musculus.

Annotated activities:
- Pxn has BH4 domain binding; input Bcl2 [physical interaction: PMID 14699151]
- Pxn has BH4 domain binding; input Bcl2l2 [physical interaction: PMID 14699151]
- Pxn has BH4 domain binding; input Bcl2l1 [physical interaction: PMID 14699151]
- Pxn has MAP kinase scaffold activity [direct assay: PMID 14636584]
- Pxn acts causally upstream of or within focal adhesion assembly [direct assay: PMID 14636584]
- Pxn acts causally upstream of or within integrin-mediated signaling pathway [mutant phenotype: PMID 11784865]
- Pxn acts causally upstream of or within lamellipodium assembly [direct assay: PMID 14636584]
- Pxn acts causally upstream of or within positive regulation of protein kinase activity (input Ptk2) [mutant phenotype: PMID 23658024]
- Pxn acts causally upstream of or within peptidyl-tyrosine phosphorylation [direct assay: PMID 15467718]
- Pxn acts causally upstream of or within cytoskeleton organization [mutant phenotype: PMID 11784865]
- Pxn acts causally upstream of or within substrate adhesion-dependent cell spreading (occurs in fibroblast) [mutant phenotype: PMID 23658024]
- Pxn acts causally upstream of or within regulation of cell shape [mutant phenotype: PMID 23658024]
- Pxn acts causally upstream of or within cell migration [mutant phenotype: PMID 11784865]
- Pxn acts causally upstream of or within branching morphogenesis of an epithelial tube [direct assay: PMID 14636584]
- Pxn has protein binding; input Ilk [physical interaction: PMID 14699151]
- Pxn has protein binding; input Epb41l5 [physical interaction: PMID 18794329]
- Pxn has protein binding; input Limk1 [physical interaction: PMID 16399995]
- Pxn has signaling receptor complex adaptor activity [author statement supported by traceable reference: PMID 11784865]
Other statements:
- Pxn (located in cell leading edge) [direct assay: PMID 18794329]
- Pxn (located in focal adhesion (part of fibroblast)) [direct assay: PMID 15889232]
- Pxn (located in focal adhesion) [direct assay: PMID 16399995]
- Pxn (located in lamellipodium) [direct assay: PMID 14636584]